Curated chemical-gene interactions, Comparative Toxicogenomics Database
Organism: Aphis gossypii

Effects on cell and tissue processes:
- the compound results in increased response to insecticide, in Tissues (PMID 28456311)
- [the compound results in increased response to insecticide] which results in increased susceptibility to bifenthrin, in Tissues (PMID 28456311)
- [the compound results in increased response to insecticide] which results in increased susceptibility to Thiamethoxam, in Tissues (PMID 28456311)

Compound: triphenyl phosphate (MeSH C005445)
